Emerging mechanisms underlying astrogenesis in the developing mammalian brain
Emerging mechanisms underlying astrogenesis in the developing mammalian brain. Jun TAKOUDA, et al. Proc Jpn Acad Ser B Phys Biol Sci. 2017 Jun 9;93(6):386-398. PMC5709539, F1

Schematic illustration of cytokine signaling pathways related to transition from neurogenic to astrogenic competence of NSCs. ① During mid-gestation, by the activation of Wnt/β-catenin signaling, a complex consisting of β-catenin and T-cell factor (TCF) is formed in the nucleus to evoke Neurog1 expression. Then, ② Neurog1 binds to form a complex with P300/CBP, and to upregulate neuronal genes such as NeuroD. During late-gestation, ③ both the JAK-STAT3 pathway and BMP signaling cooperate and synergistically induce the target genes, in which STAT3 and Smads form a complex via P300/CBP. Neurog1 no longer deprives P300/CBP-Smad1 complex of STAT3, due to decreased Neurog1 expression in late-gestation, promoting interaction of STAT3 with P300/CBP.

Text mining of the figure suggests these Homo sapiens genes: CTNNB1, NEUROG1, GFAP
Text mining of the figure suggests these Mus musculus genes: Ctnnb1, Stat3, Neurog1, Gfap
